Organism: Nicotiana tabacum (Common tobacco)

Member: Omega-3 fatty acid desaturase, endoplasmic reticulum, gene FAD3, UniProt P48626, EC 1.14.19.-
  Location: Endoplasmic reticulum membrane; Multi-pass membrane protein
  Function: ER (microsomal) omega-3 fatty acid desaturase introduces the third double bond in the biosynthesis of 18:3 fatty acids, important constituents of plant membranes. It is thought to use cytochrome b5 as an electron donor and to act on fatty acids esterified to phosphatidylcholine and, possibly, other phospholipids.

Pathway: polyunsaturated fatty acid biosynthesis (lipid metabolism) in Nicotiana tabacum (Common tobacco).
